Organism: Alkalilimnicola ehrlichii (strain ATCC BAA-1101 / DSM 17681 / MLHE-1)

Member: Bifunctional protein GlmU, gene glmU (Mlg_2867), UniProt Q0A4N0, EC 2.7.7.23, 2.3.1.157
  alpha-D-glucosamine 1-phosphate + acetyl-CoA = N-acetyl-alpha-D-glucosamine 1-phosphate + CoA + H(+) [RHEA:13725]
  N-acetyl-alpha-D-glucosamine 1-phosphate + UTP + H(+) = UDP-N-acetyl-alpha-D-glucosamine + diphosphate [RHEA:13509]
  Cofactors: Mg(2+)
  Location: Cytoplasm
  Function: Catalyzes the last two sequential reactions in the de novo biosynthetic pathway for UDP-N-acetylglucosamine (UDP-GlcNAc). The C-terminal domain catalyzes the transfer of acetyl group from acetyl coenzyme A to glucosamine-1-phosphate (GlcN-1-P) to produce N-acetylglucosamine-1-phosphate (GlcNAc-1-P), which is converted into UDP-GlcNAc by the transfer of uridine 5-monophosphate (from uridine 5-triphosphate), a reaction catalyzed by the N-terminal domain.
  Evidence for the pathway: by sequence model
Member: Lipid-A-disaccharide synthase, gene lpxB (Mlg_1851), UniProt Q0A7J2, EC 2.4.1.182
  a lipid X + a UDP-2-N,3-O-bis[(3R)-3-hydroxyacyl]-alpha-D-glucosamine = a lipid A disaccharide + UDP + H(+) [RHEA:67828]
  Function: Condensation of UDP-2,3-diacylglucosamine and 2,3-diacylglucosamine-1-phosphate to form lipid A disaccharide, a precursor of lipid A, a phosphorylated glycolipid that anchors the lipopolysaccharide to the outer membrane of the cell.
  Evidence for the pathway: by sequence model
Member: UDP-3-O-acylglucosamine N-acyltransferase, gene lpxD (Mlg_2721), UniProt Q0A526, EC 2.3.1.191
  a UDP-3-O-[(3R)-3-hydroxyacyl]-alpha-D-glucosamine + a (3R)-hydroxyacyl-[ACP] = a UDP-2-N,3-O-bis[(3R)-3-hydroxyacyl]-alpha-D-glucosamine + holo-[ACP] + H(+) [RHEA:53836]
  Function: Catalyzes the N-acylation of UDP-3-O-acylglucosamine using 3-hydroxyacyl-ACP as the acyl donor. Is involved in the biosynthesis of lipid A, a phosphorylated glycolipid that anchors the lipopolysaccharide to the outer membrane of the cell.
  Evidence for the pathway: by sequence model

Pathway: LPS lipid A biosynthesis (bacterial outer membrane biogenesis) in Alkalilimnicola ehrlichii (strain ATCC BAA-1101 / DSM 17681 / MLHE-1).
